Dinoprostone
Danio rerio, Comparative Toxicogenomics Database, MeSH D015232

Effects on cell and tissue processes:
- [Acetaminophen affects prostaglandin metabolic process] which results in decreased abundance of Dinoprostone, in Ovary (PMID 36167911)
- [Acetaminophen affects prostaglandin metabolic process] which results in decreased abundance of Dinoprostone, in Testis (PMID 36167911)
